MNXR172627: versatile peroxidase

Reaction: toluquinol (MNXM149207) + H2O2 (MNXM732620) = 2-methyl-1,4-benzoquinone (MNXM19327) + 2 H2O (WATER)
Mass and charge balanced.
Compounds:
- toluquinol (MNXM149207; chebi:133842), C7H8O2, charge 0, SMILES CC1=C(O)C=CC(O)=C1
- H2O2 (MNXM732620; chebi:16240), H2O2, charge 0, SMILES [H]OO[H]
- 2-methyl-1,4-benzoquinone (MNXM19327; metacycM:CPD0-1156), C7H6O2, charge 0, SMILES CC1=CC(=O)C=CC1=O
- H2O (WATER; mnx:WATER), H2O, charge 0, SMILES [H]O[H]
EC numbers: 1.11.1.16 (versatile peroxidase)

The same reaction in each source database:
- SABIO-RK 14804: H2O2 + Methylhydroquinone = 2 H2O + Methyl-1,4-benzoquinone
